lysine degradation II

Organism: Homo sapiens
Source: HumanCyc (Pathway Commons 12) LYSINE-DEG1-PWY

Lysine is an essential amino acid in animals and is not biosynthesized. It is used in protein synthesis, enzyme catalysis, and carnitine biosynthesis. This mitochondrial pathway of lysine degradation via saccharopine is the major mammalian pathway for lysine degradation. Another pathway via L-pipecolate to 2-aminoadipate-6-semialdehyde may occur in neuronal tissue, and as a secondary pathway in other tissue. In this saccharopine pathway, the first two reactions are catalyzed by saccharopine dehydrogenase activities. The nitrogen atom of 2-aminoadipate-6-semialdehyde is derived from the epsilon amino group of lysine. 2-Aminoadipate-6-semialdehyde is an open chain, hydrated form that exists in equilibrium with the ring form (S)-2,3,4,5-tetrahydropiperidine-2-carboxylate. The identity of the mitochondrial enzyme converting 2-aminoadipate-6-semialdehyde to α-aminoadipate is unclear (PMID 4369906). A cytosolic enzyme catalyzing this reaction has been characterized in rat and human liver, but it may be involved in the pipecolate pathway (PMID 2160277, 4369906). However, in vivo evidence for involvement of such an enzyme in lysine catabolism has been obtained in metabolite studies in mice and the redox cofactor pyrroloquinoline quinone has been implicated (PMID 12712191). The bifunctional enzyme α-aminoadipate aminotransferase that produces α-ketoadipate also has kynurenine aminotransferase activity (PMID 6830814). α-Ketoadipate is thought to be converted to glutaryl-CoA by the mitochondrial branched-chain α-keto acid dehydrogenase complex (see cplx-7050). The pathway link from glutaryl-CoA shows its degradation to two molecules of acetyl-CoA and carbon dioxide. Reviewed in (PMID 1909881).
Evidence (PubMed): 1909881

Steps in order:

Step 1: 2-oxoglutarate + L-lysine + NADPH + H+ → L-saccharopine + NADP+ + H2O
Equation: NADPH + lys + H+ + 2-oxoglutarate => L-saccharopine + NADP+ + H2O
Location: cytosol
Enzyme or catalyst: LKR (AASS) | LKR; inhibited by L-ornithine; inhibited by L-pipecolate; inhibited by L-lysine-p-nitroanilide; inhibited by Mg2+; inhibited by L-homocitrulline; inhibited by hydroxylamine; inhibited by L-saccharopine; inhibited by cadaverine; inhibited by Co2+; inhibited by Hg2+; inhibited by S-(2-aminoethyl)-L-cysteine; inhibited by glt; inhibited by Mn2+; inhibited by carbamoyl-phosphate; inhibited by Cu2+; inhibited by Ca2+ (EC 1.5.1.8)
The enzyme showed stringent substrate specificity for L-lysine and α-ketoglutarate (PMID 1169916). Inhibition by L-lysine-p-nitroanilide was noncompetitive with respect to L-lysine and competitive with respect to α-ketoglutarate. The product saccharopine was a noncompetitive inhibitor with respect to L-lysine, a competitive inhibitor with respect to α-ketoglutarate, and an uncompetitive with respect to NADPH (PMID 1169916).
Where:
  LKR = complex of 4 LKR (AASS)
  Hg2+ = mercury(2+)
  S-(2-aminoethyl)-L-cysteine = L-thialysine
Evidence (PubMed): 235294, 10775527, 1169916
Leads to: step 2

Step 2: L-saccharopine + NAD+ + H2O → L-glutamate + (S)-2-amino-6-oxohexanoate + NADH + H+
Equation: L-saccharopine + H2O + NAD+ => glt + NADH + H+ + (S)-2-amino-6-oxohexanoate
Location: cytosol
Enzyme or catalyst: LKR (AASS) | LKR | Probable saccharopine dehydrogenase (SCCPDH) (EC 1.5.1.9)
Saccharopine dehydrogenase activity copurified with L-lysine-α-ketoglutarate reductase activity from human placental tissue (PMID 1169916).
Evidence (PubMed): 235294, 10775527, 1169916
Leads to: step 3

Step 3: (S)-2-amino-6-oxohexanoate ↔ (S)-2,3,4,5-tetrahydropiperidine-2-carboxylate + H2O + H+
Equation: (S)-2-amino-6-oxohexanoate => H2O + (S)-2,3,4,5-tetrahydropiperidine-2-carboxylate + H+
Location: cytosol
Enzyme or catalyst: Alpha-aminoadipic semialdehyde dehydrogenase (ALDH7A1)
Leads to: step 4

Step 4: (S)-2,3,4,5-tetrahydropiperidine-2-carboxylate + NAD+ + 2 H2O → L-2-aminoadipate + NADH + H+
Equation: 2 H2O + NAD+ + (S)-2,3,4,5-tetrahydropiperidine-2-carboxylate => NADH + H+ + L-2-aminoadipate
Location: cytosol
Enzyme or catalyst: Alpha-aminoadipic semialdehyde dehydrogenase (ALDH7A1) (EC 1.2.1.-)
Leads to: step 5

Step 5: 2-oxoglutarate + L-2-aminoadipate → L-glutamate + 2-oxoadipate
Equation: 2-oxoglutarate + L-2-aminoadipate => glt + 2-oxoadipate
Location: cytosol
EC 2.6.1.39
Leads to: step 6

Step 6: 2-oxoadipate + coenzyme A + NAD+ → CO2 + glutaryl-CoA + NADH
Equation: coenzyme A + 2-oxoadipate + NAD+ => NADH + CO2 + glutaryl-CoA
Location: cytosol

Genes (3): AASS, ALDH7A1, SCCPDH